MNXR163781: long-chain acyl-[acyl-carrier protein] hydrolase

Reaction: Long-chain fatty acid (MNXM726858) + Acyl-carrier protein (MNXM740694) = Long-chain acyl-[acyl-carrier protein] (MNXM730374) + H2O (WATER)
Not balanced or not checked.
Compounds:
- Long-chain fatty acid (MNXM726858; keggC:C00638), C3H5O2*, charge 0, SMILES [*]CCC(=O)O
- Acyl-carrier protein (MNXM740694; keggC:C00229), H4S*, charge 0, SMILES [H]S[*]([H])([H])[H]
- Long-chain acyl-[acyl-carrier protein] (MNXM730374; keggC:C20683), C3H4OS*2, charge 0, SMILES [*]CCC(=O)S[*]
- H2O (WATER; mnx:WATER), H2O, charge 0, SMILES [H]O[H]
EC numbers: 3.1.2.14 (oleoyl-[acyl-carrier-protein] hydrolase); 3.1.2.21 (dodecanoyl-[acyl-carrier-protein] hydrolase)

The same reaction in each source database:
- KEGG R12329 (long-chain acyl-[acyl-carrier protein] hydrolase): Long-chain acyl-[acyl-carrier protein] + H2O <=> Acyl-carrier protein + Long-chain fatty acid
